Organism: Homo sapiens

Regulation collected from pathway and interaction resources:
1. EP300 (Histone acetyltransferase p300) activates [this gene product] [BioGRID, HINT, SPIKE; PMID 21875947, 37660055, 10545121, 11689448, 11691934, 11830591, 11884585, 11983172, 12237408, 12498683, 14585496, 14752096, 15136563, 15308690, 15611041, 15834423, 15951563, 16109717, 16287840, 16415179, 16717280, 18838386, 19270680, 19801601, 20368990, 20587414, 23415232, 23587423, 23870121, 23934153, 24722339, 27208796, 27585400, 28844863, 29033323, 30110629, 30428346, 30902546, 35754730, 35945219, 8945521, 19158375]
2. MAP3K20 (Mitogen-activated protein kinase kinase kinase 20) acts on [this gene product] [PhosphoSite; PMID 11441012, 12082625, 12686604, 15010460, 15681610, 15684425, 16407273, 16452462, 16457588, 17158874, 17644761, 18418070, 19407812, 19956839, 20089855, 20864036, 21282660, 21514157, 21804608, 21820363, 26028030, 26607113, 28319064, 31064875, 34635673]
3. AURKB (Aurora kinase B) inhibits (majority of sources) or activates [this gene product] [HINT, HPRD, PhosphoNetworks, PhosphoPoint, PhosphoSite, SIGNOR, SPIKE, dbPTM, iPTMnet, phosphoELM; PMID 11756469, 18477699, 21397507, 24571573, 10949293, 11278789, 12082625, 15108802, 15249581, 17938195, 11856369, 12588998, 14583461, 21282660, 12234980, 16222246, 10464286, 12560483, 15681610, 15684425, 16185088, 16457588, 17924679, 19007248]
4. CREBBP (Histone lysine acetyltransferase CREBBP) activates [this gene product] [HINT, SPIKE; PMID 10097092, 11585930, 12566391, 12665567, 14720327, 15005629, 15616580, 16122695, 19270680, 23415232, 28630323, 28815970, 30110629, 37460559, 19056256]
5. KAT2B (Histone acetyltransferase KAT2B) activates (majority of sources) or inhibits [this gene product] [BioGRID, HINT, SIGNOR, SPIKE; PMID 10777508, 10545121, 10891493, 11830591, 14752096, 15005629, 15611041, 15616580, 16415179, 18663001, 23415232, 31545241, 34811519, 16096646]
6. KDM1A (Lysine-specific histone demethylase 1A) activates (majority of sources) or inhibits [this gene product] [BioGRID, HINT, SIGNOR, SPIKE; PMID 16223729, 20228790, 16079794, 16140033, 16956976, 17529991, 20164337, 20389281, 28336409, 31152129, 15620353, 18343668, 20210320]
7. KMT2A (Histone-lysine N-methyltransferase 2A) activates [this gene product] [BioGRID, HINT, IntAct, Lit-BM-17, SPIKE; PMID 29897600, 31485071, 12453419, 16878130, 20452361, 20541251, 24235145, 24680668, 31544921, 36598580, 20210320]
8. ASF1A (Histone chaperone ASF1A) activates [this gene product] [HINT, HPRD, SPIKE; PMID 10759893, 15664198, 19498464, 20393127, 26167883, 26186914, 29568061, 33961781, 34819355, 11985607]
9. CBX1 (Chromobox protein homolog 1) activates [this gene product] [BioGRID, DOMINO, HINT, HPRD, IntAct, Lit-BM-17, SIGNOR, SPIKE; PMID 11882902, 16415788, 11242053, 15960974, 20871592, 31518125, 15136563, 16622419, 26527279, 19111658]
10. ASF1B (Histone chaperone ASF1B) activates [this gene product] [BioGRID, HINT, HPRD, IntAct, SPIKE; PMID 27753532, 12842904, 15664198, 17353931, 19498464, 26167883, 29568061, 33961781, 11985607]
11. CBX5 (Chromobox protein homolog 5) activates [this gene product] [BioGRID, DOMINO, HINT, IntAct, Lit-BM-17, SIGNOR, SPIKE; PMID 16687578, 16415788, 19498464, 20011120, 20871592, 16622419, 25281560, 26527279, 19111658]
12. CARM1 (Histone-arginine methyltransferase CARM1) activates [this gene product] [BioGRID, HINT, SPIKE, dbPTM; PMID 15471871, 12498683, 17043108, 22451921, 28844863, 11751582, 15345777, 16497732]
13. CBX3 (Chromobox protein homolog 3) activates [this gene product] [DOMINO, HINT, IntAct, Lit-BM-17, SIGNOR, SPIKE; PMID 16415788, 20011120, 20871592, 24576085, 28223359, 15136563, 26527279, 19111658]
14. CHEK1 (Serine/threonine-protein kinase Chk1) inhibits [this gene product] [PhosphoSite, SPIKE, dbPTM, iPTMnet; PMID 20948546, 21357687, 23844048, 18243098, 18451105, 20068082, 12560483, 18066052]
15. PHF8 (Histone lysine demethylase PHF8) activates [this gene product] [BioGRID, HINT, SPIKE; PMID 20531378, 20208542, 20346720, 20421419, 20548336, 20622853, 26496610, 20210320]
16. AURKA (Aurora kinase A) activates [this gene product] [PhosphoSite, SIGNOR, iPTMnet, phosphoELM; PMID 12082625, 15108802, 15249581, 17938195, 12588998, 14583461, 12234980]
17. EHMT2 (Histone-lysine N-methyltransferase EHMT2) inhibits [this gene product] [HINT, SPIKE, dbPTM; PMID 16185068, 20118233, 27185940, 27648579, 19690169, 17194708, 22387026]
18. EZH2 (Histone-lysine N-methyltransferase EZH2) inhibits [this gene product] [HINT, SPIKE; PMID 16224021, 16431907, 27121947, 33479123, 35013218, 15196462, 18022353]
19. KAT2A (Histone acetyltransferase KAT2A) activates (majority of sources) or inhibits [this gene product] [HINT, SIGNOR, SPIKE; PMID 14752096, 16287840, 18838386, 19103755, 34811519, 19407812, 20224553]
20. PRMT5 (Protein arginine N-methyltransferase 5) activates [this gene product] [BioGRID, HINT, SPIKE; PMID 22231400, 14559996, 15485929, 15670829, 35046516, 20084102]
21. SETD7 (Histone-lysine N-methyltransferase SETD7) activates [this gene product] [BioGRID, HINT, IntAct, Lit-BM-17, SPIKE; PMID 22403242, 11779497, 12540855, 15525938, 16415881, 18022353]
22. SUV39H1 (Histone-lysine N-methyltransferase SUV39H1) inhibits [this gene product] [BioGRID, HINT, HPRD, SPIKE; PMID 16409643, 11242053, 16449642, 16858404, 10949293, 19442252]
23. AKT1 (RAC-alpha serine/threonine-protein kinase) acts on [this gene product] [PhosphoSite; PMID 19363025, 22158034, 25553095, 25813038, 26175159]
24. EHMT1 (Histone-lysine N-methyltransferase EHMT1) inhibits [this gene product] [BioGRID, HINT, Lit-BM-17, SPIKE; PMID 20084102, 18264113, 20118233, 24082136, 19010785]
25. HASPIN (Serine/threonine-protein kinase haspin) activates [this gene product] [PhosphoSite, SIGNOR; PMID 15846065, 17084365, 19187761, 20953165, 20705812]
26. JAK2 (Tyrosine-protein kinase JAK2) activates [this gene product] [PhosphoSite, SPIKE; PMID 19783980, 21156283, 27275536, 27799566, 32232334]
27. KAT6A (Histone acetyltransferase KAT6A) activates [this gene product] [HINT, SPIKE; PMID 11742995, 22713874, 24150941, 27775714, 19056256]
28. KDM6A (Lysine-specific demethylase 6A) activates (majority of sources) or inhibits [this gene product] [BioGRID, HINT, SIGNOR, SPIKE; PMID 17713478, 22002947, 34269483, 24561908, 20123895]
29. RPS6KA5 (Ribosomal protein S6 kinase alpha-5) inhibits (majority of sources) or activates [this gene product] [PhosphoSite, SIGNOR, SPIKE, iPTMnet; PMID 10464286, 14625384, 15994958, 20129940, 10469656]
30. SETDB1 (Histone-lysine N-methyltransferase SETDB1) inhibits [this gene product] [BioGRID, HINT, HPRD, SPIKE; PMID 11252719, 21243721, 29234025, 11791185, 11959841]
31. KDM5A (Lysine-specific demethylase 5A) inhibits (majority of sources) or activates [this gene product] [HINT, SIGNOR, SPIKE; PMID 33621062, 35866897, 30246379, 18483221]
32. KDM6B (Lysine-specific demethylase 6B) activates (majority of sources) or inhibits [this gene product] [HINT, SIGNOR, SPIKE; PMID 17713478, 29220567, 24561908, 20123895]
33. PRKCA (Protein kinase C alpha type) acts on [this gene product] [PhosphoSite; PMID 20190764, 20228790, 25482560, 28784805]
34. RPS6KA3 (Ribosomal protein S6 kinase alpha-3) inhibits (majority of sources) or activates [this gene product] [BioGRID, PhosphoSite, SIGNOR, SPIKE, iPTMnet; PMID 10436156, 10464286, 14625384, 15994958]
35. SETD1A (Histone-lysine N-methyltransferase SETD1A) activates [this gene product] [HINT, SPIKE; PMID 19410543, 23453808, 23870121, 18765639]
36. SETD2 (Histone-lysine N-methyltransferase SETD2) activates [this gene product] [BioGRID, HINT, SIGNOR, SPIKE; PMID 27528607, 16118227, 28256625, 18022353]
37. SIRT6 (NAD-dependent protein deacylase sirtuin-6) activates (majority of sources) or inhibits [this gene product] [HINT, SPIKE; PMID 30374165, 16439206, 18337721, 19408108]
38. VRK1 (Serine/threonine-protein kinase VRK1) acts on [this gene product] [PhosphoSite, SIGNOR, iPTMnet, phosphoELM; PMID 12082625, 15108802, 15249581, 17938195]
39. ASH1L (Histone-lysine N-methyltransferase ASH1L) activates [this gene product] [BioGRID, HINT, SIGNOR, SPIKE; PMID 17923682, 21239497, 20068231]
40. HDAC2 (Histone deacetylase 2) inhibits [this gene product] [HINT, SPIKE; PMID 12626569, 24722339, 18675384]
41. KAT7 (Histone acetyltransferase KAT7) activates [this gene product] [HINT, SPIKE; PMID 15963510, 29382722, 18022353]
42. NSD1 (Histone-lysine N-methyltransferase, H3 lysine-36 specific) acts on [this gene product] [HINT, SPIKE; PMID 25494638, 26912663, 18022353]
43. PARP1 (Poly [ADP-ribose] polymerase 1) activates [this gene product] [HINT, SPIKE; PMID 28190768, 32937373, 1429884]
44. SETD1B (Histone-lysine N-methyltransferase SETD1B) activates (majority of sources) or inhibits [this gene product] [SIGNOR, SPIKE; PMID 32546566, 20210320, 8680430]
45. SIRT2 (NAD-dependent protein deacetylase sirtuin-2) inhibits [this gene product] [HINT, SPIKE; PMID 19270680, 19801601, 25897714]
46. AURKC (Aurora kinase C) activates [this gene product] [PhosphoSite, SIGNOR, iPTMnet; PMID 12588998, 14583461]
47. DOT1L (Histone-lysine N-methyltransferase, H3 lysine-79 specific) activates [this gene product] [SIGNOR, SPIKE; PMID 12123582, 18022353]
48. HDAC3 (Histone deacetylase 3) inhibits [this gene product] [SPIKE; PMID 16865259, 19442252]
49. KDM1B (Lysine-specific histone demethylase 2) inhibits [this gene product] [BioGRID, HINT, SPIKE; PMID 23266887, 19407342]
50. KDM3B (Lysine-specific demethylase 3B) inhibits [this gene product] [SIGNOR, SPIKE; PMID 16603237, 18022353]
51. KDM4B (Lysine-specific demethylase 4B) inhibits [this gene product] [SIGNOR, SPIKE; PMID 30759871, 18022353]
52. KDM4C (Lysine-specific demethylase 4C) inhibits [this gene product] [SIGNOR, SPIKE; PMID 29207681, 18022353]
53. KDM4D (Lysine-specific demethylase 4D) acts on [this gene product] [HINT, SPIKE; PMID 23219879, 18022353]
54. KDM5B (Lysine-specific demethylase 5B) inhibits (majority of sources) or activates [this gene product] [SIGNOR, SPIKE; PMID 30246379, 17909537]
55. KDM5C (Lysine-specific demethylase 5C) inhibits (majority of sources) or activates [this gene product] [SIGNOR, SPIKE; PMID 30246379, 17909537]
56. KDM5D (Lysine-specific demethylase 5D) inhibits (majority of sources) or activates [this gene product] [SIGNOR, SPIKE; PMID 30246379, 17909537]
57. KMT2B (Histone-lysine N-methyltransferase 2B) activates [this gene product] [SPIKE; PMID 18022353, 19219072]
58. KMT2D (Histone-lysine N-methyltransferase 2D) activates [this gene product] [SPIKE; PMID 18022353, 19219072]
59. PHF2 (Lysine-specific demethylase PHF2) activates (majority of sources) or inhibits [this gene product] [HINT, SIGNOR; PMID 20129925, 21532585]
60. PRKACA (cAMP-dependent protein kinase catalytic subunit alpha) activates [this gene product] [PhosphoSite, SPIKE; PMID 11749379, 9892015]
61. PRMT6 (Protein arginine N-methyltransferase 6) inhibits [this gene product] [SPIKE; PMID 17898714, 18077460]
62. SETDB2 (Histone-lysine N-methyltransferase SETDB2) activates (majority of sources) or inhibits [this gene product] [SIGNOR, SPIKE; PMID 20404330, 20133783]
63. SIRT7 (NAD-dependent protein deacetylase sirtuin-7) activates [this gene product] [SIGNOR; PMID 22722849, 30653310]
64. AEBP2+EED+EZH2+RBBP4+SUZ12 complex activates [this gene product] [SIGNOR; PMID 24987060]
65. ASH2L+DPY30+HCFC1+HCFC2+KMT2A+KMT2D+MEN1+RBBP5+WDR5+WDR82 complex activates [this gene product] [SPIKE; PMID 19738629]
66. ASH2L+DPY30+KDM6A+KMT2B+KMT2C+NCOA6+PAXIP1+RBBP5+WDR5 complex activates [this gene product] [SPIKE; PMID 19738629]
67. ASH2L+DPY30+KMT2A+RBBP5+SETD1A+SETD1B+WDR5 complex inhibits [this gene product] [SIGNOR; PMID 24680668]
68. ASH2L+DPY30+KMT2C+RBBP5+SETD1A+SETD1B+WDR5 complex inhibits [this gene product] [SIGNOR; PMID 34156443]
69. ASH2L+DPY30+KMT2D+RBBP5+SETD1A+SETD1B+WDR5 complex inhibits [this gene product] [SIGNOR; PMID 24680668]
70. ASH2L+SETD1A+WDR5 complex inhibits [this gene product] [SIGNOR; PMID 12670868]
71. ATXN7+ATXN7L3+ENY2+KAT2A+KAT2B+SGF29+SUPT20H+SUPT3H+SUPT7L+TADA1+TADA2B+TADA3+TAF10+TAF12+TAF1A+TAF2+TAF5L+TAF6L+TAF8+TAF9+TRRAP+USP22 complex inhibits [this gene product] [SIGNOR; PMID 34811519]
72. BAZ2B (Bromodomain adjacent to zinc finger domain protein 2B) inhibits [this gene product] [SIGNOR; PMID 31999386]
73. CCNC+CDK8+MED12+MED13+MED13L complex inhibits [this gene product] [SIGNOR; PMID 18418385]
74. CDK8 (Cyclin-dependent kinase 8) inhibits [this gene product] [PhosphoSite, SIGNOR; PMID 18418385]
75. CHUK (Inhibitor of nuclear factor kappa-B kinase subunit alpha) acts on [this gene product] [PhosphoSite, SPIKE; PMID 16916935]
76. CLOCK (Circadian locomoter output cycles protein kaput) activates [this gene product] [SPIKE; PMID 18022353]
77. CTSL (Procathepsin L) acts on [this gene product] [SPIKE; PMID 18957203]
78. CUL4A+DDB1+DDB2+RBX1 complex activates [this gene product] [SPIKE; PMID 16678110]
79. DAPK3 (Death-associated protein kinase 3) acts on [this gene product] [PhosphoPoint, PhosphoSite, iPTMnet, phosphoELM; PMID 12560483]
80. EED+EZH2+RBBP4+SUZ12 complex inhibits [this gene product] [SPIKE; PMID 19026780]
81. EGFR (Epidermal growth factor receptor) acts on [this gene product] [PhosphoPoint, SPIKE; PMID 12577067]
82. ELP3 (Elongator complex protein 3) acts on [this gene product] [SPIKE; PMID 18022353]
83. GTF3C4 (General transcription factor 3C polypeptide 4) activates [this gene product] [SPIKE; PMID 18022353]
84. HDAC1+MORF4L1+PHF12+SIN3B complex inhibits [this gene product] [SIGNOR; PMID 21041485]
85. JMJD1C (Jumonji domain-containing protein 1C) inhibits [this gene product] [SIGNOR; PMID 32034158]
86. KAT2A+SAP130+SUPT3H+SUPT7L+TADA1+TADA2A+TADA3+TAF10+TAF12+TAF5L+TAF6L+TAF9+TRRAP+USP22 complex activates [this gene product] [SPIKE; PMID 11564863]
87. KAT2B+SUPT3H+TADA2A+TADA3+TAF10+TAF12+TAF5L+TAF6L+TAF9+TRRAP complex activates [this gene product] [SPIKE; PMID 10777601]
88. KAT5 (Histone acetyltransferase KAT5) activates [this gene product] [SPIKE; PMID 10096020]
89. KDM3A (Lysine-specific demethylase 3A) activates [this gene product] [SPIKE; PMID 18022353]
90. KMT2E (Histone reader KMT2E) activates [this gene product] [SPIKE; PMID 18022353]
91. MAML1 (Mastermind-like protein 1) inhibits [this gene product] [SIGNOR; PMID 17300219]
92. MAPK14 (Mitogen-activated protein kinase 14) acts on [this gene product] [SIGNOR, iPTMnet; PMID 20626350]
93. NCOA1 (Nuclear receptor coactivator 1) activates [this gene product] [SPIKE; PMID 18022353]
94. NCOA2 (Nuclear receptor coactivator 2) activates [this gene product] [SPIKE; PMID 18022353]
95. NCOA3 (Nuclear receptor coactivator 3) activates [this gene product] [SPIKE; PMID 18022353]
96. PADI4 (Protein-arginine deiminase type-4) inhibits [this gene product] [SPIKE; PMID 15339660]
97. PAK1 (Serine/threonine-protein kinase PAK 1) acts on [this gene product] [PhosphoSite, SIGNOR, iPTMnet; PMID 12151336]
98. PBK (Lymphokine-activated killer T-cell-originated protein kinase) acts on [this gene product] [PhosphoSite, SIGNOR, iPTMnet; PMID 16982762]
99. PIM1 (Serine/threonine-protein kinase pim-1) inhibits [this gene product] [PhosphoSite, SIGNOR, iPTMnet; PMID 17643117]
100. PPP1CC (Serine/threonine-protein phosphatase PP1-gamma catalytic subunit) acts on [this gene product] [DEPOD; PMID 21514157]
101. PPP2CA (Serine/threonine-protein phosphatase 2A catalytic subunit alpha isoform) acts on [this gene product] [DEPOD; PMID 15880462]
102. PPP2CB (Serine/threonine-protein phosphatase 2A catalytic subunit beta isoform) acts on [this gene product] [DEPOD; PMID 15880462]
103. PRDM2 (PR domain zinc finger protein 2) inhibits [this gene product] [SPIKE; PMID 18022353]
104. PRKCD (Protein kinase C delta type) activates [this gene product] [PhosphoSite, SIGNOR, iPTMnet; PMID 19363025]
105. RPS6KA4 (Ribosomal protein S6 kinase alpha-4) activates [this gene product] [PhosphoSite, SPIKE; PMID 12773393]
106. SETD5 (Histone-lysine N-methyltransferase SETD5) activates [this gene product] [SIGNOR; PMID 31515109]
107. SIRT1 (NAD-dependent protein deacetylase sirtuin-1) inhibits [this gene product] [SPIKE; PMID 19270680]
108. SLBP (Histone RNA hairpin-binding protein) activates [this gene product] [SIGNOR; PMID 19155325]
109. SMYD2 (N-lysine methyltransferase SMYD2) activates [this gene product] [SPIKE; PMID 18065756]
110. SUV39H2 (Histone-lysine N-methyltransferase SUV39H2) inhibits [this gene product] [SPIKE; PMID 19442252]
111. TGM2 (Protein-glutamine gamma-glutamyltransferase 2) acts on [this gene product] [PhosphoSite, SIGNOR, iPTMnet; PMID 16407273]
112. TLK1 (Serine/threonine-protein kinase tousled-like 1) activates [this gene product] [PhosphoSite, SIGNOR; PMID 11314006]
113. Signalling regulators without a cited paper, each acts on [this gene product]: AKT2 [PhosphoSite, iPTMnet]; IGF1R, JAK1, PKM, PKN1, PRKCB, PRKCQ, ROCK1, TRPM6 [PhosphoSite]; MAPK1, MAPK3, MAPK8, MAPK9 [HPRD, iPTMnet, phosphoELM]; MAPK10, MAPK15, MAPK4, MAPK6, MAPK7, NLK [HPRD, phosphoELM]
114. Signalling regulators without a cited paper, each activates [this gene product]: H3-3B [KEGG-MEDICUS]
115. AR (Androgen receptor) regulates transcription of [this gene product] [HTRIdb; PMID 20610535]
116. E2F4 (Transcription factor E2F4) induces transcription of [this gene product] [ENCODE-proximal, HTRI, HTRIdb, PAZAR, ReMap, DoRothEA confidence A; PMID 11799066]
117. FOXP3 (Forkhead box protein P3) regulates transcription of [this gene product] [HTRIdb; PMID 20554955]
118. TP53 (Cellular tumor antigen p53) induces transcription of [this gene product] [HTRI, HTRIdb, DoRothEA confidence D; PMID 16980608]
119. hsa-miR-1-3p targets the mRNA of [this gene product] [miRecords; PMID 15685193]
120. Dephosphorylation at Thr4 by PPP1CC [DEPOD; PMID 21514157]
121. Phosphorylation at Thr4 by VRK1 [KEA, PhosphoSite, phosphoELM; PMID 17938195]; AURKB [PhosphoSite]; HASPIN [PhosphoSite]; TRPM6 [PhosphoSite]
122. Phosphorylation at Thr7 by PRKCA [PhosphoSite]; PRKCB [PhosphoSite]; TRPM6 [PhosphoSite]
123. Acetylation at Lys10 by KAT2A [SIGNOR; PMID 34811519]; TAF10 [SIGNOR; PMID 34811519]; SUPT3H [SIGNOR; PMID 34811519]; ATXN7L3 [SIGNOR; PMID 34811519]; TADA2B [SIGNOR; PMID 34811519]; USP22 [SIGNOR; PMID 34811519]; SUPT7L [SIGNOR; PMID 34811519]; TAF1A [SIGNOR; PMID 34811519]; TAF8 [SIGNOR; PMID 34811519]; TAF6L [SIGNOR; PMID 34811519]; TAF5L [SIGNOR; PMID 34811519]; TADA3 [SIGNOR; PMID 34811519]; KAT2B [SIGNOR; PMID 34811519]; ENY2 [SIGNOR; PMID 34811519]; TRRAP [SIGNOR; PMID 34811519]; ATXN7 [SIGNOR; PMID 34811519]; TAF2 [SIGNOR; PMID 34811519]; TAF12 [SIGNOR; PMID 34811519]; TAF9 [SIGNOR; PMID 34811519]; TADA1 [SIGNOR; PMID 34811519]; SGF29 [SIGNOR; PMID 34811519]; SUPT20H [SIGNOR; PMID 34811519]
124. Demethylation at Lys10 by KDM3B [SIGNOR; PMID 16603237]; KDM4C [SIGNOR; PMID 29207681]; PHF2 [SIGNOR; PMID 21532585]; JMJD1C [SIGNOR; PMID 32034158]; KDM4B [SIGNOR; PMID 30759871]
125. Dephosphorylation at Ser11 by PPP1CC [DEPOD; PMID 21514157]; PPP2CA [DEPOD; PMID 15880462]; PPP2CB [DEPOD; PMID 15880462]
126. Phosphorylation at Ser11 by AURKB [KEA, PhosphoNetworks, PhosphoSite, SIGNOR, dbPTM, phosphoELM; PMID 12082625, 15108802, 15249581, 17938195, 12588998, 14583461, 10464286, 11856369, 12560483, 15681610, 16185088, 16457588]; AURKA [KEA, PhosphoSite, SIGNOR, phosphoELM; PMID 12082625, 15108802, 15249581, 17938195, 12588998, 14583461, 12234980]; VRK1 [KEA, PhosphoSite, SIGNOR, phosphoELM; PMID 12082625, 15108802, 15249581, 17938195]; RPS6KA5 [PhosphoSite, SIGNOR; PMID 10464286, 14625384, 15994958]; RPS6KA3 [PhosphoSite, SIGNOR; PMID 10464286, 14625384, 15994958]; AURKC [PhosphoSite, SIGNOR; PMID 12588998, 14583461]; PIM1 [PhosphoSite, SIGNOR; PMID 17643117]; PBK [PhosphoSite, SIGNOR; PMID 16982762]; TLK1 [PhosphoSite, SIGNOR; PMID 11314006]; TGM2 [PhosphoSite, SIGNOR; PMID 16407273]; CDK8 [PhosphoSite, SIGNOR; PMID 18418385]; PAK1 [PhosphoSite, SIGNOR; PMID 12151336]; MED13 [SIGNOR; PMID 18418385]; MED13L [SIGNOR; PMID 18418385]; MED12 [SIGNOR; PMID 18418385]; CCNC [SIGNOR; PMID 18418385]; MAPK14 [SIGNOR; PMID 20626350]; PRKACA [KEA; PMID 11749379]; AKT2 [PhosphoSite]; PRKCQ [PhosphoSite]; ROCK1 [PhosphoSite]; CHUK [PhosphoSite]
127. Dephosphorylation at Thr12 by PPP1CC [DEPOD; PMID 21514157]
128. Phosphorylation at Thr12 by CHEK1 [PhosphoSite, dbPTM; PMID 12560483, 18066052, 18243098]; DAPK3 [KEA, phosphoELM; PMID 12560483]; PKN1 [PhosphoSite]; PKM [PhosphoSite]
129. Acetylation at Lys15 by KAT2A [SIGNOR; PMID 34811519]; TAF10 [SIGNOR; PMID 34811519]; SUPT3H [SIGNOR; PMID 34811519]; ATXN7L3 [SIGNOR; PMID 34811519]; TADA2B [SIGNOR; PMID 34811519]; USP22 [SIGNOR; PMID 34811519]; SUPT7L [SIGNOR; PMID 34811519]; TAF1A [SIGNOR; PMID 34811519]; TAF8 [SIGNOR; PMID 34811519]; TAF6L [SIGNOR; PMID 34811519]; TAF5L [SIGNOR; PMID 34811519]; TADA3 [SIGNOR; PMID 34811519]; KAT2B [SIGNOR; PMID 34811519]; ENY2 [SIGNOR; PMID 34811519]; TRRAP [SIGNOR; PMID 34811519]; ATXN7 [SIGNOR; PMID 34811519]; TAF2 [SIGNOR; PMID 34811519]; TAF12 [SIGNOR; PMID 34811519]; TAF9 [SIGNOR; PMID 34811519]; TADA1 [SIGNOR; PMID 34811519]; SGF29 [SIGNOR; PMID 34811519]; SUPT20H [SIGNOR; PMID 34811519]
130. Methylation at Arg18 by CARM1 [dbPTM; PMID 15345777, 15471871, 16497732]
131. Deacetylation at Lys19 by SIRT7 [SIGNOR; PMID 22722849]
132. Demethylation at Lys28 by KDM6B [SIGNOR; PMID 24561908]; KDM6A [SIGNOR; PMID 24561908]
133. Methylation at Lys28 by SUZ12 [SIGNOR; PMID 24987060]; EZH2 [SIGNOR; PMID 24987060]; AEBP2 [SIGNOR; PMID 24987060]; RBBP4 [SIGNOR; PMID 24987060]; EED [SIGNOR; PMID 24987060]
134. Dephosphorylation at Ser29 by PPP1CC [DEPOD; PMID 21514157]
135. Phosphorylation at Ser29 by AURKB [HPRD, KEA, PhosphoNetworks, PhosphoSite, SIGNOR, dbPTM, phosphoELM; PMID 11278789, 12082625, 11856369, 21282660, 10464286, 15681610, 15684425, 16185088, 16457588, 17924679, 19007248]; RPS6KA5 [PhosphoSite, SIGNOR; PMID 20129940]; TGM2 [PhosphoSite]; AKT2 [PhosphoSite]; ROCK1 [PhosphoSite]; MAP3K20 [PhosphoSite]; MAPK3 [HPRD, phosphoELM]; MAPK1 [HPRD, phosphoELM]; MAPK6 [HPRD, phosphoELM]; MAPK4 [HPRD, phosphoELM]; MAPK7 [HPRD, phosphoELM]; MAPK15 [HPRD, phosphoELM]; MAPK8 [HPRD, phosphoELM]; MAPK9 [HPRD, phosphoELM]; MAPK10 [HPRD, phosphoELM]; NLK [HPRD, phosphoELM]; RPS6KA4 [PhosphoSite]
136. Deacetylation at Lys37 by SIRT7 [SIGNOR; PMID 30653310]
137. Demethylation at Lys37 by KDM4C [SIGNOR; PMID 29207681]
138. Methylation at Lys37 by SETD5 [SIGNOR; PMID 31515109]
139. Trimethylation at Lys37 by ASH1L [SIGNOR; PMID 21239497]; SETD2 [SIGNOR; PMID 16118227]
140. Deacetylation at Lys38 by SIRT7 [SIGNOR; PMID 30653310]
141. Phosphorylation at Tyr42 by JAK2 [PhosphoSite]; IGF1R [PhosphoSite]; JAK1 [PhosphoSite]
142. Phosphorylation at Thr46 by PRKCD [PhosphoSite, SIGNOR; PMID 19363025]; AKT2 [PhosphoSite]; AKT1 [PhosphoSite]
143. Methylation at Lys57 by EHMT2 [dbPTM; PMID 17194708, 22387026]
144. Methylation at Lys80 by DOT1L [SIGNOR; PMID 12123582]
145. Binding partners, no direction known: AIRE [DOMINO, IntAct, Lit-BM-17, SPIKE; PMID 18292755]; ATRX [BioGRID, HINT; PMID 21421568, 21666677]; BPTF [HINT, SPIKE; PMID 16728978, 18042461, 16728976]; BRD4 [HINT, Lit-BM-17; PMID 19766566, 30554943]; BRD7 [HINT, InnateDB, SPIKE; PMID 12489984, 16265664]; CBX2 [DIP, Lit-BM-17, SPIKE; PMID 18927235, 25281560, 11242053]; CBX7 [BioGRID, DIP, Lit-BM-17; PMID 16537902, 18927235]; CDYL [DOMINO, IntAct, Lit-BM-17, SPIKE; PMID 16415788, 19808672]; CHAF1A [BioGRID, HINT, HPRD; PMID 22228774, 17081972, 19410545, 19498464, 26167883, 29568061, 37616371, 15664198]; CHAF1B [HINT, HPRD; PMID 15664198, 17081972, 19410545, 19498464, 26167883, 29568061, 33961781, 37616371]; CHD1 [BioGRID, HINT; PMID 16372014]; CHD4 [HINT, Lit-BM-17; PMID 21278251, 24576085, 32251276, 26527279]; DNAJC9 [HINT, HuRI, IntAct; PMID 29568061, 32296183]; DNMT3A [BioGRID, HINT, Lit-BM-17; PMID 19834512, 20223770, 26912663, 25281560]; EED [BioGRID, HINT; PMID 17210640, 36351927]; GRB2 [DOMINO, SPIKE; PMID 12577067]; [this gene product] [HINT, HPRD; PMID 15282608, 15951514, 18381289, 18571423, 20498094, 21812398, 24251097, 24311584, 24699735, 25613572, 26186914, 26188507, 26446621, 26573481, 26607036, 26837048, 26966247, 27358293, 27419055, 27841353, 27992841, 28139742, 28408607, 28534629, 29146919, 29643506, 30053102, 30392928, 31142837, 31186139, 31478581, 31588924, 31711756, 31775157, 31793981, 31848352, 31886770, 32327602, 32374876, 32470319, 32912999, 32958761, 33051594, 33073403, 33141820, 33238161, 33432055, 33574035, 33580188, 33590100, 34321665, 34354236, 34782608, 34919819, 35739357, 35754730, 36104563, 36166692, 36322721, 36435862, 36496390, 36714865, 36991118, 37120012, 37327775, 37384673, 37407816, 37460559, 37616371, 37624885, 37633270, 37718728, 37823591, 38052811, 38191828, 38242129, 38267599, 38331872, 38478295, 38495982, 38509361, 38519511, 38598631]; H4C6 [DIP, HINT, IntAct; PMID 20498094, 20739937, 14578449, 15951514, 18571423, 19498464, 21812398, 22828868, 24251097, 24311584, 24699735, 26186914, 26188507, 26446621, 26573481, 26607036, 26837048, 26966247, 27358293, 27419055, 27992841, 28139742, 28408607, 28534629, 29146919, 29643506, 30053102, 30392928, 31142837, 31186139, 31478581, 31588924, 31711756, 31775157, 31793981, 31848352, 31886770, 32327602, 32374876, 32912999, 32958761, 33051594, 33073403, 33141820, 33238161, 33432055, 33574035, 33580188, 33590100, 34321665, 34354236, 34782608, 34819355, 34919819, 35739357, 35754730, 36104563, 36166692, 36322721, 36435862, 36496390, 36714865, 36991118, 37120012, 37327775, 37384673, 37407816, 37460559, 37616371, 37624885, 37633270, 37718728, 37823591, 38052811, 38191828, 38242129, 38267599, 38331872, 38478295, 38495982, 38509361, 38519511, 38598631, 8598932, 25416956]; HTT [IntAct, Lit-BM-17; PMID 23275563, 32814053]; ING4 [BioGRID, DOMINO, HINT, Lit-BM-17, SPIKE; PMID 20705953, 32033221, 17157298, 18381289, 20053357, 31754246]; KDM2B [BioGRID, HINT; PMID 17994099, 22825849, 31531877]; KDM4A [BioGRID, DOMINO, HINT, IntAct, Lit-BM-17, SPIKE; PMID 16732292, 16415788, 16601153, 17589501, 22241642, 27841353, 34269483, 16603238]; L3MBTL1 [DOMINO, Lit-BM-17, SPIKE; PMID 16415788]; LBR [BioGRID, HINT; PMID 22052904, 29568061]; MCM2 [HINT, IntAct; PMID 26167883, 26186914, 33961781, 38478295]; NASP [HINT, HPRD, HuRI, IntAct, SPIKE; PMID 20167597, 29568061, 33961781, 34819355, 16189514, 25416956, 31515488, 32296183]; NSD3 [BioGRID, HINT; PMID 33361816, 25494638, 26912663]; PHF1 [BioGRID, HINT; PMID 21167174, 23273982, 29846670, 32869745]; PHF20 [DOMINO, HINT, IntAct, Lit-BM-17, SPIKE; PMID 16415788, 27760318]; PHF20L1 [DOMINO, Lit-BM-17, SPIKE; PMID 16415788]
146. Binding partners, no direction known: RAD51B [HPRD, SPIKE; PMID 14595808]; SGF29 [IntAct, Lit-BM-17; PMID 21685874]; TAF1 [HINT, Lit-BM-17; PMID 14731392, 20393127]; TP53BP1 [DOMINO, HINT, IntAct, Lit-BM-17, SPIKE; PMID 16415788, 17190600, 36166692]; UHRF1 [BioGRID, HINT, HPRD; PMID 31018966, 14993289, 17967883, 21777816, 21808299, 22096602, 22837395, 29506131, 30392931, 32609811, 36458887]; WDR5 [BioGRID, HINT, IntAct, Lit-BM-17, SPIKE; PMID 16600877, 16829959, 16829960, 16946699, 32207970, 15960974, 17041588, 22231400, 24788516, 25330109, 34144982, 25666610]; YWHAZ [HINT, IntAct, Lit-BM-17; PMID 16246723, 19766566, 25330109, 18418070]

Intercellular roles and location: ecm, extracellular, intracellular

Target: H3C3
Identifier: P68431
Protein name: Histone H3.1